A compound

## Properties
* Formula: C38H42N2O6
* Exact mass: 622.3043
* Mol weight: 622.75

## Reactions
* 2 (S)-N-Methylcoclaurine <=> this compound (R08459)

## Pathways
* Isoquinoline alkaloid biosynthesis (map00950)
* Biosynthesis of alkaloids derived from shikimate pathway (map01063)

## Classification
* Phytochemical compounds > Alkaloids > Alkaloids derived from tyrosine > Isoquinoline alkaloids

This compound is (+)-Tetrandrine.
KEGG compound C09654
Also called: Tetrandrine

## Cross-references
* CAS: 518-34-3
* PubChem: 11844
* KNApSAcK: C00001919 C00025278
* NIKKAJI: J130.138A
